KCNB1
Type: protein
Organism: Homo sapiens
Identifier: Q14721
Protein name: Potassium voltage-gated channel subfamily B member 1

Curated causal relations that act on it:
- SRC (Proto-oncogene tyrosine-protein kinase Src) up-regulates KCNB1 by phosphorylation at Tyr128 (YWGIDEIyLESCCQA).
  Evidence (PMID 19622611; Homo sapiens, neuron): In the present study we show that an n-terminal tyrosine of kv2.1 (y124), which is a known target of src kinase, is critical for the apoptotic current surge..Kv2.1-mediated k+ currents are also enhanced during non-injurious conditions through direct phosphorylation of intracellular n-terminal residue tyrosine 124 (y124) by src kinase
- PTPRA (Receptor-type tyrosine-protein phosphatase alpha) down-regulates KCNB1 by dephosphorylation.
  Evidence (PMID 16870705; Homo sapiens): Ptpalpha inhibits kv channels more strongly than ptpepsilon;this correlates with constitutive association of ptpalpha with kv2.1, driven by membranal localization of ptpalpha.
- PTPRE (Receptor-type tyrosine-protein phosphatase epsilon) down-regulates the activity of KCNB1 by dephosphorylation at Tyr128 (YWGIDEIyLESCCQA).
  Evidence (PMID 10921884; Homo sapiens, HEK-293 cell): Hypomyelination and increased activity of voltage-gated K(+) channels in mice lacking protein tyrosine phosphatase epsilon